Arginine deiminase (gene ARCA, UniProt P0C0B3, HMDBP12529); also called ADI, Arginine dihydrolase, Streptococcal acid glycoprotein, AD

Organism: Streptococcus pyogenes
EC: 3.5.3.6
Specific function: Antitumor protein. Has a powerful and dose-dependent inhibitory effect on antigen, superantigen, or mitogen-stimulated human peripheral blood mononuclear cell (PBMC) proliferation. It may inhibit cell proliferation by arresting cell cycle and inducing apoptosis (By similarity).

Pathways:
L-arginine degradation via ADI pathway

Associated metabolites:
Carbamoyl

Gene Ontology:
Biological process: arginine catabolic process to ornithine
Cellular component: cytoplasm
Molecular function: arginine deiminase activity

References:
PMID 1368629